# Homocitrate synthase, mitochondrial (LYS21, UniProt Q12122)

Organism: Saccharomyces cerevisiae S288C
EC: 2.3.3.14

## Reactions catalysed
Oxoglutaric acid + Acetyl-CoA + Water => Coenzyme A + Homocitric acid + Hydrogen Ion
Acetyl-CoA + Water <=> Homocitric acid + Coenzyme A